BEM2 (SGD:S000000957)
GO-CAM causal activity model. Organism: Saccharomyces cerevisiae S288C.

Annotated activities:
- BEM2 has GTPase activator activity; input RHO1 [PMID 7962098]
- BEM2 has GTPase activator activity; input CDC42 [PMID 12145202]
- BEM2 has mRNA binding [PMID 23222640]
- BEM2 acts in actin cytoskeleton organization [PMID 7579704]
- BEM2 acts in negative regulation of Rho protein signal transduction [PMID 17914457]
- BEM2 acts in mitotic morphogenesis checkpoint signaling [PMID 12145202]
Other statements:
- BEM2 (located in cell cortex) [PMID 17914457]
- BEM2 (located in cellular bud tip) [PMID 17914457]
- BEM2 (located in cytoplasm) [PMID 17914457]
- BEM2 (located in incipient cellular bud site) [PMID 17914457]
- BEM2 (located in mating projection tip) [PMID 17914457]
- BEM2 (located in mitochondrion) [PMID 16823961]
- BEM2 (located in plasma membrane) [PMID 17914457]
- BEM2 (located in prospore membrane) [PMID 24390141]